A biochemical reaction

## Equation
(S)-Methylmalonyl-CoA + Pyruvate <=> Propanoyl-CoA + Oxaloacetate

## Compounds
Pyruvate (C00022, C3H4O3)
Oxaloacetate (C00036, C4H4O5)
Propanoyl-CoA (C00100, C24H40N7O17P3S)
(S)-Methylmalonyl-CoA (C00683, C25H40N7O19P3S)

## Substrate-product pairs
Pyruvate / Oxaloacetate (RC00040)
Propanoyl-CoA / (S)-Methylmalonyl-CoA (RC00097)

## Pathways
Propanoate metabolism (map00640)
Metabolic pathways (map01100)

The reaction described above: (S)-2-methyl-3-oxopropanoyl-CoA:pyruvate carboxyltransferase
KEGG reaction R00930

## Enzymes
methylmalonyl-CoA carboxytransferase (EC 2.1.3.1)

## Orthologs
methylmalonyl-CoA carboxyltransferase 5S subunit (K03416)

## Cross-references
RHEA: 20767
